Ortholog: fucokinase
KEGG ortholog K05305
Symbol: FUK
EC: 2.7.1.52

Reactions catalysed
* ATP + L-Fucose <=> ADP + L-Fucose 1-phosphate (R03161)
* ATP + beta-L-Fucopyranose <=> ADP + L-Fucose 1-phosphate (R13637)

Pathways
* Fructose and mannose metabolism (map00051)
* Amino sugar and nucleotide sugar metabolism (map00520)
* Metabolic pathways (map01100)
* Biosynthesis of nucleotide sugars (map01250)

Modules
* GDP-L-Fuc biosynthesis, L-Fuc => GDP-L-Fuc (M01001)

Diseases
* Congenital disorder of glycosylation with defective fucosylation (H02451)

Functional classification
* Enzymes > 2. Transferases > 2.7  Transferring phosphorus-containing groups > 2.7.1  Phosphotransferases with an alcohol group as acceptor > 2.7.1.52  fucokinase

Genes in model organisms
* Homo sapiens (human): FCSK
* Mus musculus (house mouse): Fcsk
* Rattus norvegicus (rat): Fcsk
* Danio rerio (zebrafish): fcsk

Cross-references
* GO: 0050201

References
* Niittymaki J et al. Cloning and expression of murine enzymes involved in the salvage pathway of GDP-L-fucose. Eur J Biochem 271:78-86 (2004) PMID:14686921
